Heme O biosynthesis in Pseudomonas putida (strain ATCC 47054 / DSM 6125 / CFBP 8728 / NCIMB 11950 / KT2440)

Class: Porphyrin-containing compound metabolism

Sub-pathway: heme O from protoheme
Step 1 of 1: Protoheme IX farnesyltransferase 1, gene cyoE1 (PP_0110), UniProt Q88RL9, EC 2.5.1.141
  heme b + (2E,6E)-farnesyl diphosphate + H2O = Fe(II)-heme o + diphosphate [RHEA:28070]
  Location: Cell inner membrane; Multi-pass membrane protein
  Evidence for the pathway: by sequence model
Step 1 of 1: Protoheme IX farnesyltransferase 2, gene cyoE2 (PP_0816), UniProt Q88PN3, EC 2.5.1.141
  heme b + (2E,6E)-farnesyl diphosphate + H2O = Fe(II)-heme o + diphosphate [RHEA:28070]
  Location: Cell inner membrane; Multi-pass membrane protein
  Evidence for the pathway: by sequence model
